One subsystem of OptFlux repository model iMZ1055, a genome-scale metabolic model of an organism that the file does not name: 143 reactions and 78 genes.

1. ADPribose diphosphatase, EC 3.6.1.13
   H2O + ADP-ribose -> 2 H+ + AMP + D-Ribose 5-phosphate  (cytoplasm)
   Genes: BMWSH_0831 or BMWSH_4232 or BMWSH_4461

2. 2',3'-cyclic-nucleotide 2'-phosphodiesterase, EC 3.1.4.16
   H2O + 2',3'-Cyclic AMP -> H+ + 3'-AMP  (cytoplasm)
   Genes: BMWSH_2510

3. 3'-nucleotidase, EC 3.1.3.6
   H2O + 3'-AMP -> Orthophosphate + Adenosine  (cytoplasm)
   Genes: BMWSH_2510

4. deoxycytidine kinase, EC 2.7.1.74
   ATP + Adenosine <-> H+ + AMP + ADP  (cytoplasm)
   Genes: BMWSH_4969

5. purine-nucleoside phosphorylase, EC 2.4.2.1
   Orthophosphate + Adenosine <-> Adenine + D-Ribose 1-phosphate  (cytoplasm)
   Genes: BMWSH_0837 or BMWSH_1200

6. ade; adenine deaminase, EC 3.5.4.2
   H2O + H+ + Adenine -> Ammonia + Hypoxanthine  (cytoplasm)
   Genes: BMWSH_4860 or BMWSH_4948

7. hypoxanthine phosphoribosyltransferase, EC 2.4.2.8
   5-Phospho-alpha-D-ribose 1-diphosphate + Hypoxanthine <-> Diphosphate + IMP  (cytoplasm)
   Genes: BMWSH_5141

8. phosphoribosylaminoimidazolecarboxamide formyltransferase / IMP cyclohydrolase, EC 3.5.4.10
   1-(5'-Phosphoribosyl)-5-formamido-4-imidazolecarboxamide <-> H2O + IMP  (cytoplasm)
   Genes: peg.5015

9. IMP dehydrogenase (guaB), EC 1.1.1.205
   NAD+ + H2O + IMP -> NADH + H+ + Xanthosine 5'-phosphate  (cytoplasm)
   Genes: BMWSH_4974

10. xanthosine-5'-phosphate:ammonia ligase (AMP-forming), EC 6.3.5.2
   Ammonia + ATP + Xanthosine 5'-phosphate -> 2 H+ + AMP + Diphosphate + GMP  (cytoplasm)
   Genes: BMWSH_4977

11. guanylate kinase, EC 2.7.4.8
   ATP + GMP <-> ADP + GDP  (cytoplasm)
   Genes: BMWSH_0985

12. adenine phosphoribosyltransferase/hypoxanthine phosphoribosyltransferase/xanthine phosphoribosyltransferase, EC 2.4.2.7, 2.4.2.8, 2.4.2.22
   5-Phospho-alpha-D-ribose 1-diphosphate + Guanine <-> Diphosphate + GMP  (cytoplasm)
   Genes: BMWSH_0614 or BMWSH_5141 or (BMWSH_3779 or BMWSH_3780)

13. guanosine 5'-monophosphate phosphohydrolase, EC 3.1.3.5
   H2O + GMP -> Orthophosphate + Guanosine  (cytoplasm)
   Genes: BMWSH_2510

14. purine-nucleoside phosphorylase, EC 2.4.2.1
   D-Ribose 1-phosphate + Guanine <-> Orthophosphate + Guanosine  (cytoplasm)
   Genes: BMWSH_0837 or BMWSH_1200

15. purine nucleosidase, EC 3.2.2.1
   H2O + Guanosine -> D-Ribose + Guanine  (cytoplasm)
   Genes: BMWSH_4690

16. purine-nucleoside phosphorylase, EC 2.4.2.1
   Orthophosphate + Deoxyguanosine <-> 2-Deoxy-D-ribose 1-phosphate + Guanine  (cytoplasm)
   Genes: BMWSH_0837 or BMWSH_1200

17. purine-nucleoside phosphorylase, EC 2.4.2.1
   Orthophosphate + Deoxyadenosine <-> Adenine + 2-Deoxy-D-ribose 1-phosphate  (cytoplasm)
   Genes: BMWSH_0837 or BMWSH_1200

18. hypoxanthine phosphoribosyltransferase/xanthine phosphoribosyltransferase, EC 2.4.2.7
   Adenine + 5-Phospho-alpha-D-ribose 1-diphosphate <-> AMP + Diphosphate  (cytoplasm)
   Genes: BMWSH_0614

19. purine-nucleoside phosphorylase, EC 2.4.2.1
   Orthophosphate + Deoxyinosine <-> 2-Deoxy-D-ribose 1-phosphate + Hypoxanthine  (cytoplasm)
   Genes: BMWSH_0837 or BMWSH_1200

20. purine-nucleoside phosphorylase, EC 2.4.2.1
   Orthophosphate + Deoxyuridine <-> 2-Deoxy-D-ribose 1-phosphate + Uracil  (cytoplasm)
   Genes: BMWSH_0837 or BMWSH_1200

21. thymidine phosphorylase, EC 2.4.2.4
   2-Deoxy-D-ribose 1-phosphate + Thymine <-> Orthophosphate + Thymidine  (cytoplasm)

22. thymidine kinase, EC 2.7.1.21
   ATP + Thymidine -> H+ + ADP + dTMP  (cytoplasm)
   Genes: BMWSH_0111

23. dTMP kinase, EC 2.7.4.9
   ATP + dTMP <-> ADP + dTDP  (cytoplasm)
   Genes: BMWSH_5179

24. nucleoside-diphosphate kinase, EC 2.7.4.6
   ATP + dTDP -> ADP + dTTP  (cytoplasm)
   Genes: BMWSH_0905

25. uridine kinase, EC 2.7.1.48
   Cytidine + dTTP -> H+ + CMP + dTDP  (cytoplasm)
   Genes: BMWSH_0643

26. uridine kinase, EC 2.7.1.48
   Uridine + dTTP -> H+ + UDP-N-acetylmuramoyl-L-alanyl-D-glutamyl-meso-2,6-diaminopimeloyl-D-alanyl-D-alanine + dTDP  (cytoplasm)
   Genes: BMWSH_0643

27. uridine kinase, EC 2.7.1.48
   ATP + Uridine <-> H+ + ADP + UDP-N-acetylmuramoyl-L-alanyl-D-glutamyl-meso-2,6-diaminopimeloyl-D-alanyl-D-alanine  (cytoplasm)
   Genes: BMWSH_0643

28. uracil phosphoribosyltransferase, EC 2.4.2.9
   Diphosphate + UDP-N-acetylmuramoyl-L-alanyl-D-glutamyl-meso-2,6-diaminopimeloyl-D-alanyl-D-alanine <-> 5-Phospho-alpha-D-ribose 1-diphosphate + Uracil  (cytoplasm)
   Genes: BMWSH_0119 or BMWSH_0971

29. amidophosphoribosyltransferase, EC 2.4.2.14
   H2O + L-Glutamine + 5-Phospho-alpha-D-ribose 1-diphosphate -> Diphosphate + L-Glutamate + 5-Phosphoribosylamine  (cytoplasm)
   Genes: BMWSH_4951

30. 5-Phospho-D-ribosylamine:glycine ligase (ADP-forming), EC 6.3.4.13
   ATP + Glycine + 5-Phosphoribosylamine <-> H+ + ADP + Orthophosphate + 5'-Phosphoribosylglycinamide  (cytoplasm)
   Genes: peg.5014

31. phosphoribosylglycinamide formyltransferase 1, EC 2.1.2.2
   5'-Phosphoribosylglycinamide + 10-Formyltetrahydrofolate <-> H+ + Tetrahydrofolate + 5'-Phosphoribosyl-N-formylglycinamide  (cytoplasm)
   Genes: BMWSH_4949

32. phosphoribosylformylglycinamidine synthase, EC 6.3.5.3
   H2O + ATP + L-Glutamine + 5'-Phosphoribosyl-N-formylglycinamide -> H+ + L-Glutamate + ADP + Orthophosphate + 2-(Formamido)-N1-(5'-phosphoribosyl)acetamidine  (cytoplasm)
   Genes: BMWSH_4952 or BMWSH_4953

33. phosphoribosylformylglycinamidine cyclo-ligase, EC 6.3.3.1
   ATP + 2-(Formamido)-N1-(5'-phosphoribosyl)acetamidine -> H+ + ADP + Orthophosphate + Aminoimidazole ribotide  (cytoplasm)
   Genes: BMWSH_4950

34. 5-(carboxyamino)imidazole ribonucleotide synthase:5-(carboxyamino)imidazole ribonucleotide mutase
   H2O + ATP + CO2 + Aminoimidazole ribotide -> 3 H+ + ADP + Orthophosphate + 1-(5-Phospho-D-ribosyl)-5-amino-4-imidazolecarboxylate  (cytoplasm)
   Genes: BMWSH_4957 and BMWSH_4958

35. phosphoribosylaminoimidazole-succinocarboxamide synthase (purC), EC 6.3.2.6
   L-Aspartate + ATP + 1-(5-Phospho-D-ribosyl)-5-amino-4-imidazolecarboxylate <-> H+ + ADP + Orthophosphate + 1-(5'-Phosphoribosyl)-5-amino-4-(N-succinocarboxamide)-imidazole  (cytoplasm)
   Genes: BMWSH_4955

36. adenylosuccinate lyase (purB), EC 4.3.2.2
   1-(5'-Phosphoribosyl)-5-amino-4-(N-succinocarboxamide)-imidazole <-> Fumarate + 1-(5'-Phosphoribosyl)-5-amino-4-imidazolecarboxamide  (cytoplasm)
   Genes: BMWSH_4956

37. adenine phosphoribosyltransferase, EC 2.4.2.7
   Diphosphate + 1-(5'-Phosphoribosyl)-5-amino-4-imidazolecarboxamide <-> 5-Phospho-alpha-D-ribose 1-diphosphate + 5-Amino-4-imidazolecarboxyamide  (cytoplasm)
   Genes: BMWSH_0614

38. hypoxanthine phosphoribosyltransferase/xanthine phosphoribosyltransferase, EC 2.4.2.8, 2.4.2.22
   5-Phospho-alpha-D-ribose 1-diphosphate + Xanthine -> Diphosphate + Xanthosine 5'-phosphate  (cytoplasm)
   Genes: BMWSH_5141 or (BMWSH_3779 or BMWSH_3780)

39. Xanthosine-5'-phosphate:L-glutamine amido-ligase (AMP-forming), EC 6.3.5.2
   H2O + ATP + L-Glutamine + Xanthosine 5'-phosphate -> 2 H+ + AMP + Diphosphate + L-Glutamate + GMP  (cytoplasm)
   Genes: BMWSH_4977

40. xanthosine 5'-phosphate phosphohydrolase, EC 3.1.3.5
   H2O + Xanthosine 5'-phosphate -> Orthophosphate + Xanthosine  (cytoplasm)
   Genes: BMWSH_2510

41. purine-nucleoside phosphorylase, EC 2.4.2.1
   Orthophosphate + Xanthosine <-> D-Ribose 1-phosphate + Xanthine  (cytoplasm)
   Genes: BMWSH_0837 or BMWSH_1200

42. purine-nucleoside phosphorylase, EC 2.4.2.1
   D-Ribose 1-phosphate + Hypoxanthine <-> Orthophosphate + Inosine  (cytoplasm)
   Genes: BMWSH_0837 or BMWSH_1200

43. purine nucleosidase, EC 3.2.2.1
   H2O + Inosine -> D-Ribose + Hypoxanthine  (cytoplasm)
   Genes: BMWSH_4690

44. xanthine dehydrogenase
   NAD+ + H2O + Hypoxanthine -> NADH + H+ + Xanthine  (cytoplasm)

45. xanthine dehydrogenase
   NAD+ + H2O + Xanthine <-> NADH + H+ + Urate  (cytoplasm)

46. uricase, EC 1.7.3.3
   H2O + O2 + Urate -> H2O2 + 5-Hydroxyisourate  (cytoplasm)
   Genes: BMWSH_2688

47. 5-hydroxyisourate hydrolase, EC 3.5.2.17
   H2O + 5-Hydroxyisourate -> H+ + 5-Hydroxy-2-oxo-4-ureido-2,5-dihydro-1H-imidazole-5-carboxylate  (cytoplasm)
   Genes: BMWSH_2687

48. 2-oxo-4-hydroxy-4-carboxy-5-ureidoimidazoline decarboxylase, EC 4.1.1.-
   5-Hydroxy-2-oxo-4-ureido-2,5-dihydro-1H-imidazole-5-carboxylate -> CO2 + Allantoin  (cytoplasm)
   Genes: BMWSH_2688

49. allantoinase, EC 3.5.2.5
   H2O + Allantoin <-> Allantoate  (cytoplasm)
   Genes: BMWSH_3217

50. Allantoine amidinohydrolase
   H2O + Allantoate -> Urea + ureidoglycolate  (cytoplasm)

51. ureidoglycolate lyase
   ureidoglycolate -> Urea + Glyoxylate  (cytoplasm)

52. urease, EC 3.5.1.5
   H2O + 2 H+ + Urea -> 2 Ammonia + CO2  (cytoplasm)
   Genes: BMWSH_2220 and BMWSH_2221 and BMWSH_2222

53. allantoate deiminase (allC), EC 3.5.3.9
   H2O + 2 H+ + Allantoate -> Ammonia + CO2 + Ureidoglycine  (cytoplasm)
   Genes: BMWSH_2173

54. pyrimidine-nucleoside phosphorylase, EC 2.4.2.2
   Cytosine + D-Ribose 1-phosphate -> Orthophosphate + Cytidine  (cytoplasm)
   Genes: BMWSH_2414

55. cytidine deaminase, EC 3.5.4.5
   H2O + H+ + Cytidine -> Ammonia + Uridine  (cytoplasm)
   Genes: BMWSH_0691 or BMWSH_2416

56. uridine kinase, EC 2.7.1.48
   GTP + Uridine -> H+ + UDP-N-acetylmuramoyl-L-alanyl-D-glutamyl-meso-2,6-diaminopimeloyl-D-alanyl-D-alanine + GDP  (cytoplasm)
   Genes: BMWSH_0643

57. cytidylate kinase/uridylate kinase, EC 2.7.4.14, 2.7.4.22
   ATP + UDP-N-acetylmuramoyl-L-alanyl-D-glutamyl-meso-2,6-diaminopimeloyl-D-alanyl-D-alanine <-> ADP + UDP  (cytoplasm)
   Genes: BMWSH_0886 or BMWSH_1064

58. uridine 5'-monophosphate phosphohydrolase, EC 3.1.3.5
   H2O + UDP-N-acetylmuramoyl-L-alanyl-D-glutamyl-meso-2,6-diaminopimeloyl-D-alanyl-D-alanine -> Orthophosphate + Uridine  (cytoplasm)
   Genes: BMWSH_2510

59. uridine kinase, EC 2.7.1.48
   ITP + Uridine -> H+ + UDP-N-acetylmuramoyl-L-alanyl-D-glutamyl-meso-2,6-diaminopimeloyl-D-alanyl-D-alanine + IDP  (cytoplasm)
   Genes: BMWSH_0643

60. nucleoside-diphosphate kinase, EC 2.7.4.6
   ATP + IDP -> ADP + ITP  (cytoplasm)
   Genes: BMWSH_0905

61. dITP/XTP pyrophosphatase, EC 3.6.1.19
   H2O + ITP -> H+ + Diphosphate + IMP  (cytoplasm)
   Genes: BMWSH_0549

62. adenylosuccinate synthase, EC 6.3.4.4
   L-Aspartate + GTP + IMP -> 2 H+ + Orthophosphate + GDP + N6-(1,2-Dicarboxyethyl)-AMP  (cytoplasm)
   Genes: BMWSH_0023

63. adenylosuccinate lyase, EC 4.3.2.2
   N6-(1,2-Dicarboxyethyl)-AMP -> Fumarate + AMP  (cytoplasm)
   Genes: BMWSH_4956

64. dihydroorotate oxidase, EC 1.3.98.1
   Fumarate + (S)-Dihydroorotate <-> Succinate + Orotate  (cytoplasm)
   Genes: BMWSH_0978

65. orotate phosphoribosyltransferase, EC 2.4.2.10
   5-Phospho-alpha-D-ribose 1-diphosphate + Orotate <-> Diphosphate + Orotidine 5'-phosphate  (cytoplasm)
   Genes: BMWSH_0980

66. orotidine-5'-phosphate decarboxylase, EC 4.1.1.23
   H+ + Orotidine 5'-phosphate -> CO2 + UDP-N-acetylmuramoyl-L-alanyl-D-glutamyl-meso-2,6-diaminopimeloyl-D-alanyl-D-alanine  (cytoplasm)
   Genes: BMWSH_0979

67. inosine 5'-monophosphate phosphohydrolase, EC 3.1.3.5
   H2O + IMP -> Orthophosphate + Inosine  (cytoplasm)
   Genes: BMWSH_2510

68. ITP:cytidine 5'-phosphotransferase, EC 2.7.1.48
   ITP + Cytidine -> H+ + CMP + IDP  (cytoplasm)
   Genes: BMWSH_0643

69. uridine kinase, EC 2.7.1.48
   dATP + Uridine -> H+ + UDP-N-acetylmuramoyl-L-alanyl-D-glutamyl-meso-2,6-diaminopimeloyl-D-alanyl-D-alanine + dADP  (cytoplasm)
   Genes: BMWSH_0643

70. adenylate kinase, EC 2.7.4.3
   ATP + dAMP <-> ADP + dADP  (cytoplasm)
   Genes: BMWSH_5078

71. nucleoside-diphosphate kinase, EC 2.7.4.6
   ATP + dADP -> ADP + dATP  (cytoplasm)
   Genes: BMWSH_0905

72. uridine kinase, EC 2.7.1.48
   dATP + Cytidine -> H+ + CMP + dADP  (cytoplasm)
   Genes: BMWSH_0643

73. uridine kinase, EC 2.7.1.48
   UTP + Uridine -> H+ + UDP + UDP-N-acetylmuramoyl-L-alanyl-D-glutamyl-meso-2,6-diaminopimeloyl-D-alanyl-D-alanine  (cytoplasm)
   Genes: BMWSH_0643

74. uridine kinase, EC 2.7.1.48
   dGTP + Uridine -> H+ + UDP-N-acetylmuramoyl-L-alanyl-D-glutamyl-meso-2,6-diaminopimeloyl-D-alanyl-D-alanine + dGDP  (cytoplasm)
   Genes: BMWSH_0643

75. nucleoside-diphosphate kinase, EC 2.7.4.6
   ATP + dGDP -> ADP + dGTP  (cytoplasm)
   Genes: BMWSH_0905

76. dITP/XTP pyrophosphatase, EC 3.6.1.19
   H2O + dGTP -> H+ + Diphosphate + dGMP  (cytoplasm)
   Genes: BMWSH_0549

77. deoxyguanosine kinase, EC 2.7.1.113
   ATP + Deoxyguanosine <-> H+ + ADP + dGMP  (cytoplasm)
   Genes: BMWSH_4968

78. 2'-deoxyguanosine 5'-monophosphate phosphohydrolase, EC 3.1.3.5
   H2O + dGMP -> Orthophosphate + Deoxyguanosine  (cytoplasm)
   Genes: BMWSH_2510

79. uridine kinase, EC 2.7.1.48
   dGTP + Cytidine -> H+ + CMP + dGDP  (cytoplasm)
   Genes: BMWSH_0643

80. uridine kinase, EC 2.7.1.48
   Uridine + dCTP -> H+ + UDP-N-acetylmuramoyl-L-alanyl-D-glutamyl-meso-2,6-diaminopimeloyl-D-alanyl-D-alanine + dCDP  (cytoplasm)
   Genes: BMWSH_0643

81. nucleoside-diphosphate kinase, EC 2.7.4.6
   ATP + dCDP -> ADP + dCTP  (cytoplasm)
   Genes: BMWSH_0905

82. dCTP deaminase, EC 3.5.4.13
   H2O + H+ + dCTP -> Ammonia + dUTP  (cytoplasm)
   Genes: BMWSH_1563

83. dITP/XTP pyrophosphatase, EC 3.6.1.19
   H2O + dUTP -> H+ + Diphosphate + dUMP  (cytoplasm)
   Genes: BMWSH_0549

84. dTMP kinase, EC 2.7.4.9
   ATP + dUMP <-> ADP + dUDP  (cytoplasm)
   Genes: BMWSH_5179

85. nucleoside-diphosphate kinase, EC 2.7.4.6
   ATP + dUDP -> ADP + dUTP  (cytoplasm)
   Genes: BMWSH_0905

86. uridine kinase, EC 2.7.1.48
   Cytidine + dUTP -> H+ + CMP + dUDP  (cytoplasm)
   Genes: BMWSH_0643

87. uridine kinase, EC 2.7.1.48
   Uridine + dUTP -> H+ + UDP-N-acetylmuramoyl-L-alanyl-D-glutamyl-meso-2,6-diaminopimeloyl-D-alanyl-D-alanine + dUDP  (cytoplasm)
   Genes: BMWSH_0643

88. 2'-deoxyuridine 5'-monophosphate phosphohydrolase, EC 3.1.3.5
   H2O + dUMP -> Orthophosphate + Deoxyuridine  (cytoplasm)
   Genes: BMWSH_2510

89. thymidine kinase, EC 2.7.1.21
   ATP + Deoxyuridine -> H+ + ADP + dUMP  (cytoplasm)
   Genes: BMWSH_0111

90. uridine kinase, EC 2.7.1.48
   Cytidine + dCTP -> H+ + CMP + dCDP  (cytoplasm)
   Genes: BMWSH_0643

91. cytidylate kinase, EC 2.7.4.14
   ATP + dCMP <-> ADP + dCDP  (cytoplasm)
   Genes: BMWSH_0886

92. uridine kinase, EC 2.7.1.48
   ATP + Cytidine -> H+ + ADP + CMP  (cytoplasm)
   Genes: BMWSH_0643

93. GTP:cytidine 5'-phosphotransferase, EC 2.7.1.48
   GTP + Cytidine -> H+ + CMP + GDP  (cytoplasm)
   Genes: BMWSH_0643

94. uridine kinase, EC 2.7.1.48
   UTP + Cytidine -> H+ + UDP + CMP  (cytoplasm)
   Genes: BMWSH_0643

95. purine nucleosidase, EC 3.2.2.1
   H2O + Xanthosine -> D-Ribose + Xanthine  (cytoplasm)
   Genes: BMWSH_4690

96. phosphoribosylaminoimidazolecarboxamide formyltransferase / IMP cyclohydrolase, EC 2.1.2.3
   1-(5'-Phosphoribosyl)-5-amino-4-imidazolecarboxamide + 10-Formyltetrahydrofolate -> Tetrahydrofolate + 1-(5'-Phosphoribosyl)-5-formamido-4-imidazolecarboxamide  (cytoplasm)
   Genes: peg.5015

97. dihydropyrimidine dehydrogenase (NADP+), EC 1.3.1.2
   H+ + NADPH + Uracil <-> NADP+ + 5,6-Dihydrouracil  (cytoplasm)
   Genes: peg.853

98. Dihydropyrimidinase, EC 3.5.2.2
   H2O + 5,6-Dihydrouracil <-> H+ + 3-Ureidopropionate  (cytoplasm)
   Genes: peg.854

99. Beta-ureidopropionase, EC 3.5.1.6
   H2O + 2 H+ + 3-Ureidopropionate -> Ammonia + CO2 + beta-Alanine  (cytoplasm)
   Genes: BMWSH_2560

100. thymidylate 5'-phosphohydrolase, EC 3.1.3.5
   H2O + dTMP -> Orthophosphate + Thymidine  (cytoplasm)
   Genes: BMWSH_2510

101. purine nucleosidase, EC 3.2.2.1
   H2O + Adenosine -> Adenine + D-Ribose  (cytoplasm)
   Genes: BMWSH_4690

102. ATP:AMP phosphotransferase, EC 2.7.4.3
   ATP + AMP <-> 2 ADP  (cytoplasm)
   Genes: BMWSH_5078

103. dITP/XTP pyrophosphatase, EC 3.6.1.19
   H2O + XTP -> H+ + Diphosphate + Xanthosine 5'-phosphate  (cytoplasm)
   Genes: BMWSH_0549

104. dITP/XTP pyrophosphatase, EC 3.6.1.19
   H2O + GTP -> H+ + Diphosphate + GMP  (cytoplasm)
   Genes: BMWSH_0549

105. nucleoside-diphosphate kinase, EC 2.7.4.6
   ATP + GDP -> ADP + GTP  (cytoplasm)
   Genes: BMWSH_0905

106. GTP pyrophosphokinase, EC 2.7.6.5
   ATP + GTP -> AMP + Guanosine 3'-diphosphate 5'-triphosphate  (cytoplasm)
   Genes: BMWSH_0615 or BMWSH_4526

107. Guanosine 3'-diphosphate 5'-triphosphate 5'-phosphohydrolase, EC 3.6.1.11, 3.6.1.40
   H2O + Guanosine 3'-diphosphate 5'-triphosphate <-> H+ + Orthophosphate + Guanosine 3',5'-bis(diphosphate)  (cytoplasm)
   Genes: BMWSH_3911

108. nucleoside-diphosphate kinase, EC 2.7.4.6
   ATP + dIDP -> ADP + dITP  (cytoplasm)
   Genes: BMWSH_0905

109. dITP/XTP pyrophosphatase, EC 3.6.1.19
   H2O + dITP -> H+ + Diphosphate + 2'-Deoxyinosine 5'-phosphate  (cytoplasm)
   Genes: BMWSH_0549

110. 2',3'-cyclic-nucleotide 2'-phosphodiesterase, EC 3.1.4.16
   H2O + 2',3'-Cyclic GMP -> H+ + Guanosine 3'-phosphate  (cytoplasm)
   Genes: BMWSH_2510

111. 3'-nucleotidase, EC 3.1.3.6
   H2O + Guanosine 3'-phosphate -> Orthophosphate + Guanosine  (cytoplasm)
   Genes: BMWSH_2510

112. carbamoyl-phosphate synthase (carA:carB), EC 6.3.5.5
   H2O + 2 ATP + L-Glutamine + HCO3- -> 2 H+ + L-Glutamate + 2 ADP + Orthophosphate + Carbamoyl phosphate  (cytoplasm)
   Genes: (BMWSH_0975 or BMWSH_4575) and (BMWSH_4574 or BMWSH_0976)

113. carbamoyl-phosphate:L-aspartate carbamoyltransferase, EC 2.1.3.2
   L-Aspartate + Carbamoyl phosphate -> H+ + Orthophosphate + N-Carbamoyl-L-aspartate  (cytoplasm)
   Genes: BMWSH_0973

114. dihydroorotase, EC 3.5.2.3
   H2O + (S)-Dihydroorotate <-> H+ + N-Carbamoyl-L-aspartate  (cytoplasm)
   Genes: BMWSH_0974

115. cytosine aminohydrolase, EC 3.5.4.1
   H2O + H+ + Cytosine -> Ammonia + Uracil  (cytoplasm)
   Genes: BMWSH_4259

116. nucleoside-diphosphate kinase, EC 2.7.4.6
   ATP + UDP <-> ADP + UTP  (cytoplasm)
   Genes: BMWSH_0905

117. dITP/XTP pyrophosphatase, EC 3.6.1.19
   H2O + UTP -> H+ + Diphosphate + UDP-N-acetylmuramoyl-L-alanyl-D-glutamyl-meso-2,6-diaminopimeloyl-D-alanyl-D-alanine  (cytoplasm)
   Genes: BMWSH_0549

118. CTP synthase, EC 6.3.4.2
   Ammonia + ATP + UTP -> 2 H+ + ADP + Orthophosphate + CTP  (cytoplasm)
   Genes: BMWSH_0103

119. dCTP deaminase, EC 3.5.4.13
   H2O + H+ + CTP -> Ammonia + UTP  (cytoplasm)
   Genes: BMWSH_1563

120. CTP synthase, EC 6.3.4.2
   H2O + ATP + L-Glutamine + UTP -> 2 H+ + L-Glutamate + ADP + Orthophosphate + CTP  (cytoplasm)
   Genes: BMWSH_0103

121. ribonucleoside-triphosphate reductase, EC 1.17.4.2
   thioredoxin dithiol + CTP -> H2O + thioredoxin disulfide + dCTP  (cytoplasm)

122. thioredoxin reductase (NADPH), EC 1.8.1.9
   H+ + NADPH + thioredoxin disulfide -> NADP+ + thioredoxin dithiol  (cytoplasm)
   Genes: BMWSH_0213 or BMWSH_0310 or BMWSH_0879 or BMWSH_3699 or BMWSH_4148

123. ribonucleoside-diphosphate reductase, EC 1.17.4.1
   thioredoxin dithiol + GDP -> H2O + thioredoxin disulfide + dGDP  (cytoplasm)
   Genes: (BMWSH_0360 or BMWSH_0757) and BMWSH_0361

124. ribonucleoside-diphosphate reductase, EC 1.17.4.1
   ADP + thioredoxin dithiol -> H2O + thioredoxin disulfide + dADP  (cytoplasm)
   Genes: (BMWSH_0360 or BMWSH_0757) and BMWSH_0361

125. ribonucleoside-diphosphate reductase, EC 1.17.4.1
   thioredoxin dithiol + UDP -> H2O + thioredoxin disulfide + dUDP  (cytoplasm)
   Genes: (BMWSH_0360 or BMWSH_0757) and BMWSH_0361

126. ribonucleoside-diphosphate reductase, EC 1.17.4.1
   thioredoxin dithiol + CDP -> H2O + thioredoxin disulfide + dCDP  (cytoplasm)
   Genes: (BMWSH_0360 or BMWSH_0757) and BMWSH_0361

127. ribonucleoside-triphosphate reductase, EC 1.17.4.2
   thioredoxin dithiol + GTP -> H2O + thioredoxin disulfide + dGTP  (cytoplasm)

128. ribonucleoside-triphosphate reductase, EC 1.17.4.2
   ATP + thioredoxin dithiol -> H2O + thioredoxin disulfide + dATP  (cytoplasm)

129. ribonucleoside-triphosphate reductase, EC 1.17.4.2
   thioredoxin dithiol + UTP -> H2O + thioredoxin disulfide + dUTP  (cytoplasm)

130. nucleoside-diphosphate kinase, EC 2.7.4.6
   ATP + CDP -> ADP + CTP  (cytoplasm)
   Genes: BMWSH_0905

131. cytidylate kinase, EC 2.7.4.14
   ADP + CDP <-> ATP + CMP  (cytoplasm)
   Genes: BMWSH_0886

132. cytosine deaminase, EC 3.5.4.1
   H2O + H+ + 5-Methylcytosine <-> Ammonia + Thymine  (cytoplasm)
   Genes: BMWSH_4259

133. Dihydropyrimidine dehydrogenase, EC 1.3.1.2
   NADP+ + dihydrothymine <-> H+ + NADPH + Thymine  (cytoplasm)
   Genes: peg.853

134. adenosine 5'-monophosphate phosphohydrolase, EC 3.1.3.5
   H2O + AMP -> Orthophosphate + Adenosine  (cytoplasm)
   Genes: BMWSH_2510

135. cytidine-5'-monophosphate phosphohydrolase, EC 3.1.3.5
   H2O + CMP -> Orthophosphate + Cytidine  (cytoplasm)
   Genes: BMWSH_2510

136. dCMP deaminase (CMP), EC 3.5.4.13
   H2O + H+ + CMP -> Ammonia + UDP-N-acetylmuramoyl-L-alanyl-D-glutamyl-meso-2,6-diaminopimeloyl-D-alanyl-D-alanine  (cytoplasm)
   Genes: BMWSH_1563

137. adenosine 3',5'-bisphosphate 3'-phosphohydrolase, EC 3.1.3.7
   H2O + Adenosine 3',5'-bisphosphate -> AMP + Orthophosphate  (cytoplasm)
   Genes: BMWSH_0468

138. deoxycytidine kinase, EC 2.7.1.74
   ATP + Deoxycytidine <-> H+ + ADP + dCMP  (cytoplasm)
   Genes: BMWSH_4969

139. dCMP deaminase, EC 3.5.4.12
   H2O + H+ + dCMP -> Ammonia + dUMP  (cytoplasm)
   Genes: BMWSH_0664

140. 5'-nucleotidase (dCMP), EC 3.1.3.5
   H2O + dCMP -> Orthophosphate + Deoxycytidine  (cytoplasm)
   Genes: BMWSH_2510

141. cytidine deaminase, EC 3.5.4.5
   H2O + H+ + Deoxycytidine -> Ammonia + Deoxyuridine  (cytoplasm)
   Genes: BMWSH_0691 or BMWSH_2416

142. ATP:deoxyadenosine 5'-phosphotransferase, EC 2.7.1.76
   ATP + Deoxyadenosine -> H+ + ADP + dAMP  (cytoplasm)
   Genes: BMWSH_4969

143. 2'-deoxyadenosine 5'-monophosphate phosphohydrolase, EC 3.1.3.5
   H2O + dAMP -> Orthophosphate + Deoxyadenosine  (cytoplasm)
   Genes: BMWSH_2510

Subsystem: Nucleotide metabolism